Pathway: pentose and glucuronate interconversion
Organism: Shigella boydii serotype 4 (strain Sb227)

Class: Carbohydrate metabolism

Member: Uronate isomerase, gene uxaC (SBO_2953), UniProt Q31WU2, EC 5.3.1.12
  D-glucuronate = D-fructuronate [RHEA:13049]
  aldehydo-D-galacturonate = keto-D-tagaturonate [RHEA:27702]
  Evidence for the pathway: by sequence model
Member: Mannonate dehydratase, gene uxuA (SBO_4373), UniProt Q31T20, EC 4.2.1.8
  D-mannonate = 2-dehydro-3-deoxy-D-gluconate + H2O [RHEA:20097]
  Cofactors: Fe(2+), Mn(2+)
  Evidence for the pathway: by sequence model
